# phorbol 12-myristate 13-acetate
Type: synthetic organic

Targets:
Kir3.4 [Kcnj5] (gating inhibitor; rat; PMID 14732702)
KNa1.1 [Kcnt1] (activator, agonist; pEC50 7.0-7.3; rat; PMID 16687497)
KNa1.2 [KCNT2] (gating inhibitor, inhibition; pIC50 7.9; human; PMID 16687497)
TRPV4 [Trpv4] (activator, agonist; pEC50 5.5; mouse; PMID 11827975)
TRPV4 [TRPV4] (activator, agonist, non-selective; pEC50 7.9; human; PMID 12970074)